Target: TRPM5
Class: voltage-gated ion channel
Family: Transient Receptor Potential channels (TRP)
Genes: human TRPM5; mouse Trpm5; rat Trpm5

Ligands:
Endogenous: Ca2+ (activator, agonist; pEC50 4.5-6.2; mouse; PMID 15670874, 12842017, 14657398)
Approved drug: flufenamic acid (channel blocker, non-selective; pIC50 4.6; human)
compound 39 [PMID: 36402081] (activator, agonist; pEC50 7.5; human; PMID 36402081)
APV206690A (allosteric modulator, potentiation; pEC50 4.0; human; PMID 35058176)
APV207010A (allosteric modulator, potentiation; pEC50 4.4; human; PMID 35058176)
APV207094A (allosteric modulator, potentiation; pEC50 4.4; human; PMID 35058176)
APV207095A (allosteric modulator, potentiation; pEC50 5.0; human; PMID 35058176)
H+ (channel blocker, non-selective; pIC50 3.2; human)
spermine (channel blocker, non-selective; pIC50 4.4; human)

Rank order of potency: membrane depolarization (V½ = 0 to + 120 mV dependent upon conditions), heat (Q10 = 10.3 @ -75 mV between 15 and 25°C) (Mouse)